Organism: Plasmodium falciparum 3D7
Source: Malaria Parasite Metabolic Pathways (MPMP)

Proteins in the map:
- PF3D7_0622200: tRNA-2-methylthio-n(6)-dimethylallyladenosine synthase
- PF3D7_0623200: ferredoxin--NADP reductase
- PF3D7_1022800: 4-hydroxy-3-methylbut-2-en-1-yl diphosphate synthase (ferredoxin), putative
- PF3D7_1318100: ferredoxin, putative
- PF3D7_1344600: lipoyl synthase

Pathway name: The ferredoxin redox system

Category: Biochemistry > Redox Metabolism
